Organism: Homo sapiens

Complexes listed under this subunit:
1. Intraflagellar transport complex B core complex: IFT56, IFT88, IFT70B, IFT81, [this subunit], IFT27, IFT22, IFT46, IFT52, IFT25 [CORUM; PMID 26980730]

Subunit: IFT74